Protoheme biosynthesis in Bordetella bronchiseptica (strain ATCC BAA-588 / NCTC 13252 / RB50) (Alcaligenes bronchisepticus)

Class: Porphyrin-containing compound metabolism

Sub-pathway: protoheme from protoporphyrin-IX
Step 1 of 1: Ferrochelatase, gene hemH (BB3938), UniProt Q7WGI0, EC 4.98.1.1
  heme b + 2 H(+) = protoporphyrin IX + Fe(2+) [RHEA:22584]
  Location: Cytoplasm
  Function: Catalyzes the ferrous insertion into protoporphyrin IX.
  Evidence for the pathway: by sequence model
